Hmgb1 (MGI:MGI:96113)
Organism: Mus musculus
Type: Gene Ontology causal activity model

Annotated activities:
- Hmgb1 has bent DNA binding [GO_REF:0000008]
- Hmgb1 has calcium-dependent protein kinase regulator activity [PMID 7741753]
- Hmgb1 has crossed form four-way junction DNA binding [GO_REF:0000008]
- Hmgb1 has cytokine activity [GO_REF:0000008]
- Hmgb1 has cytokine activity; occurs in myeloid lineage restricted progenitor cell [PMID 7635200]
- Hmgb1 acts causally upstream of or within cellular response to interleukin-7 [PMID 29581031]
- Hmgb1 acts causally upstream of or within positive regulation of myeloid cell differentiation [PMID 7635200]
- Hmgb1 acts causally upstream of or within induction of positive chemotaxis [GO_REF:0000008]
- Hmgb1 acts causally upstream of or within positive regulation of transcription by RNA polymerase II [PMID 10391216]
- Hmgb1 acts causally upstream of or within eye development (results in development of eyelid) [PMID 10391216]
- Hmgb1 acts causally upstream of or within positive regulation of cell migration [GO_REF:0000008]
- Hmgb1 acts causally upstream of or within positive regulation of mesenchymal cell proliferation [GO_REF:0000008]
- Hmgb1 acts causally upstream of or within positive regulation of mitotic cell cycle [GO_REF:0000008]
- Hmgb1 acts causally upstream of or within lung development (results in development of lung) [PMID 10391216]
- Hmgb1 acts causally upstream of or within response to glucocorticoid [PMID 10391216]
- Hmgb1 acts causally upstream of or within positive regulation of protein phosphorylation [PMID 7741753]
- Hmgb1 acts causally upstream of or within positive regulation of glycogen catabolic process [PMID 10391216]
- Hmgb1 acts causally upstream of or within DNA geometric change [GO_REF:0000008]
- Hmgb1 has open form four-way junction DNA binding [GO_REF:0000008]
- Hmgb1 has protein kinase activator activity [PMID 7741753]
Other statements:
- Hmgb1 (located in cytoplasm (part of 1-cell stage embryo)) [PMID 9767109]
- Hmgb1 (located in cytoplasm (part of 2-cell stage embryo)) [PMID 9767109]
- Hmgb1 (located in cytoplasm (part of 4-8 cell stage embryo)) [PMID 9767109]
- Hmgb1 (located in cytoplasm (part of brain)) [PMID 12609598]
- Hmgb1 (located in extracellular region (part of brain)) [PMID 12609598]
- Hmgb1 (located in extracellular region (part of hippocampus; adjacent to CNS neuron (sensu Vertebrata))) [PMID 15140875]
- Hmgb1 (located in extracellular region) [PMID 7635200]
- Hmgb1 (located in neuron projection (part of brain)) [PMID 12609598]
- Hmgb1 (located in nucleus (part of 1-cell stage embryo)) [PMID 9767109]
- Hmgb1 (located in nucleus (part of 2-cell stage embryo)) [PMID 9767109]
- Hmgb1 (located in nucleus (part of 4-8 cell stage embryo)) [PMID 9767109]
- Hmgb1 (located in nucleus (part of brain)) [PMID 12609598]
- Hmgb1 (located in nucleus (part of tibialis muscle)) [PMID 14744997]